iECO111_1330: Transport Outer Membrane Porin
Organism: Escherichia coli O111:H- str. 11128
21 reactions and 6 genes.

- 3-Phospho-D-glycerate [extracellular space] <=> 3-Phospho-D-glycerate [periplasm]. 3 Phospho D glycerate transport via diffusion extracellular to periplasm, encoded by phoE [ECO111_0303] or ompN [ECO111_1769] or ompC [ECO111_2952]. MetaNetX MNXR94974.
- D-Tagatose [extracellular space] <=> D-Tagatose [periplasm]. D Tagatose transport via diffusion extracellular to periplasm, encoded by phoE [ECO111_0303] or ompN [ECO111_1769] or ompC [ECO111_2952]. MetaNetX MNXR104707.
- Oxaloacetate [extracellular space] <=> Oxaloacetate [periplasm]. Oxaloacetate transport via diffusion extracellular to periplasm (EC 5.3.2.2), encoded by ompN [ECO111_1769] or phoE [ECO111_0303] or ompC [ECO111_2952]. MetaNetX MNXR102100.
- Tetrathionate [extracellular space] <=> Tetrathionate [periplasm]. Tetrathionate transport via diffusion extracellular to periplasm, encoded by phoE [ECO111_0303] or ompN [ECO111_1769] or ompC [ECO111_2952]. MetaNetX MNXR104796.
- Salmochelin-SX [extracellular space] <=> Salmochelin-SX [periplasm]. Salmochelin SX via diffusion extracellular to periplasm, encoded by phoE [ECO111_0303] or ompN [ECO111_1769] or ompC [ECO111_2952]. MetaNetX MNXR104262.
- Isocitrate [extracellular space] <=> Isocitrate [periplasm]. Citrate transport via diffusion extracellular to periplasm, encoded by phoE [ECO111_0303] or ompN [ECO111_1769] or ompC [ECO111_2952]. MetaNetX MNXR100788.
- Cis-Aconitate [extracellular space] <=> Cis-Aconitate [periplasm]. Cisaconitat transport via diffusion extracellular to periplasm, encoded by phoE [ECO111_0303] or ompN [ECO111_1769] or ompC [ECO111_2952]. MetaNetX MNXR95381.
- L Cystine [extracellular space] <=> L Cystine [periplasm]. L cystine transport via diffusion extracellular to periplasm, encoded by phoE [ECO111_0303] or ompN [ECO111_1769] or ompC [ECO111_2952]. MetaNetX MNXR97004.
- Aminoimidazole-riboside [extracellular space] <=> Aminoimidazole-riboside [periplasm]. Aminoimidazole riboside transport via diffusion extracellular to periplasm, encoded by phoE [ECO111_0303] or ompN [ECO111_1769] or ompC [ECO111_2952]. MetaNetX MNXR95648.
- Deoxyribose [extracellular space] <=> Deoxyribose [periplasm]. Deoxyribose transport via diffusion extracellular to periplasm, encoded by phoE [ECO111_0303] or ompN [ECO111_1769] or ompC [ECO111_2952]. MetaNetX MNXR97783.
- 2-Aminoethylphosphonate [extracellular space] <=> 2-Aminoethylphosphonate [periplasm]. AEP transport via diffusion extracellular to periplasm, encoded by phoE [ECO111_0303] or ompN [ECO111_1769] or ompC [ECO111_2952]. MetaNetX MNXR95499.
- D-Glycerate 2-phosphate [extracellular space] <=> D-Glycerate 2-phosphate [periplasm]. D Glycerate 2 phosphate transport via diffusion extracellular to periplasm, encoded by phoE [ECO111_0303] or ompN [ECO111_1769] or ompC [ECO111_2952]. MetaNetX MNXR94826.
- Formamide [extracellular space] <=> Formamide [periplasm]. Formamide transport via diffusion extracellular to periplasm, encoded by phoE [ECO111_0303] or ompN [ECO111_1769] or ompC [ECO111_2952]. MetaNetX MNXR99611.
- Cellobiose [extracellular space] <=> Cellobiose [periplasm]. Cellobiose transport transport via diffusion extracellular to periplasm, encoded by phoE [ECO111_0303] or ompF [ECO111_0997] or ompN [ECO111_1769] or ompC [ECO111_2952]. MetaNetX MNXR96760.
- Cellobiose [periplasm] => Cellobiose [cytosol]. Cellobiose transport via permease, encoded by ECO111_1931. MetaNetX MNXR96760.
- Raffinose [extracellular space] <=> Raffinose [periplasm]. Raffinose transport transport via diffusion extracellular to periplasm, encoded by phoE [ECO111_0303] or ompF [ECO111_0997] or ompN [ECO111_1769] or ompC [ECO111_2952]. MetaNetX MNXR103418.
- 3 Hydroxyphenylacetic acid [extracellular space] <=> 3 Hydroxyphenylacetic acid [periplasm]. 3 hydroxyphenylacetic acid transport via diffusion extracellular to periplasm, encoded by phoE [ECO111_0303] or ompF [ECO111_0997] or ompN [ECO111_1769] or ompC [ECO111_2952]. MetaNetX MNXR94986.
- D Galactosamine [extracellular space] <=> D Galactosamine [periplasm]. D Galactosamine transport transport via diffusion extracellular to periplasm, encoded by phoE [ECO111_0303] or ompF [ECO111_0997] or ompN [ECO111_1769] or ompC [ECO111_2952]. MetaNetX MNXR99933.
- Salicin [extracellular space] <=> Salicin [periplasm]. Salicin transport transport via diffusion extracellular to periplasm, encoded by phoE [ECO111_0303] or ompF [ECO111_0997] or ompN [ECO111_1769] or ompC [ECO111_2952]. MetaNetX MNXR104264.
- Salicin [periplasm] => Salicin [cytosol]. Salicin transport via permease, encoded by ECO111_1931. MetaNetX MNXR104264.
- Sucrose [periplasm] => Sucrose [cytosol]. Sucrose transport via permease, encoded by ECO111_3095. MetaNetX MNXR104641.

Genes: phoE, ompN, ompC, ECO111_1931, ompF, ECO111_3095